EIF5A hypusination in Sulfolobus acidocaldarius (strain ATCC 33909 / DSM 639 / JCM 8929 / NBRC 15157 / NCIMB 11770)

Class: Protein modification

Member: Probable deoxyhypusine synthase, gene dys (Saci_1316), UniProt Q4J978, EC 2.5.1.46
  [eIF5A protein]-L-lysine + spermidine = [eIF5A protein]-deoxyhypusine + propane-1,3-diamine [RHEA:33299]
  Cofactors: NAD(+)
  Function: Catalyzes the NAD-dependent oxidative cleavage of spermidine and the subsequent transfer of the butylamine moiety of spermidine to the epsilon-amino group of a specific lysine residue of the eIF-5A precursor protein to form the intermediate deoxyhypusine residue.
  Evidence for the pathway: by sequence model
